Reaction: 2 adenosylcob(III)alamin (MNXM1104551) + 2 diphosphate (MNXM11) + [Oxidized NADPH---hemoprotein reductase] (MNXM729103) + 2 phosphate (MNXM9) = 2 Vitamin B12r (MNXM1104738) + 2 ATP (MNXM3) + [Reduced NADPH---hemoprotein reductase] (MNXM728239)
Not balanced or not checked.
Compounds:
- adenosylcob(III)alamin (MNXM1104551; chebi:18408), C72H100CoN18O17P, charge 0, SMILES CC1=CC2=C(C=C1C)[N+]1=CN2[C@H]2O[C@H](CO)[C@@H](OP(=O)([O-])O[C@H](C)CNC(=O)CC[C@@]3(C)C4=C(C)C5=[N+]6C(=CC7=[N+]8C(=C(C)C9=[N+]%10[C@@](C)([C@@H]([C@@H]3CC(N)=O)N4[Co-3]168%10C[C@H]1O[C@@H](N3C=NC4=C3N=CN=C4N)[C@H](O)[C@@H]1O)[C@@](C)(CC(N)=O)[C@@H]9CCC(N)=O)[C@@](C)(CC(N)=O)[C@@H]7CCC(N)=O)C(C)(C)[C@@H]5CCC(N)=O)[C@H]2O
- diphosphate (MNXM11; chebi:33019), HO7P2, charge -3, SMILES [H]OP(=O)([O-])OP(=O)([O-])[O-]
- [Oxidized NADPH---hemoprotein reductase] (MNXM729103; keggC:C03161)
- phosphate (MNXM9; chebi:43474), HO4P, charge -2, SMILES [H]OP(=O)([O-])[O-]
- Vitamin B12r (MNXM1104738; seedM:cpd00423), C62H87CoN13O14P, charge -1, SMILES CC1=C(C)C=C2C(=C1)N1C=[N+]2[C@H]2O[C@H](CO)[C@@H](OP(=O)([O-])O[C@H](C)CNC(=O)CC[C@@]3(C)C4=C(C)C5=[N+]6C(=CC7=C(CCC(N)=O)[C@](C)(CC(N)=O)C8=C(C)C9=[N+]%10[C@@](C)([C@@H]([C@@H]3CC(N)=O)N4[Co-3]16%10N78)[C@@](C)(CC(N)=O)[C@@H]9CCC(N)=O)C(C)(C)[C@@H]5CCC(N)=O)[C@H]2O
- ATP (MNXM3; chebi:30616), C10H12N5O13P3, charge -4, SMILES NC1=NC=NC2=C1N=CN2[C@@H]1O[C@H](COP(=O)([O-])OP(=O)([O-])OP(=O)([O-])[O-])[C@@H](O)[C@H]1O
- [Reduced NADPH---hemoprotein reductase] (MNXM728239; keggC:C03024)

The same reaction in each source database:
- KEGG: 2 ATP + 2 Cob(II)alamin + [Reduced NADPH---hemoprotein reductase] <=> 2 Diphosphate + 2 Orthophosphate + 2 Cobamide coenzyme + [Oxidized NADPH---hemoprotein reductase]

Names: ATP:cob(II)alamin Cobeta-adenosyltransferase (diphosphate-forming); corrinoid adenosyltransferase EutT
EC numbers: 2.5.1.154 (corrinoid adenosyltransferase EutT)
Source identifiers: KEGG R12945
MetaNetX MNXR199087
